Mir292 (MGI:MGI:3711325)
Organism: Mus musculus
Type: Gene Ontology causal activity model

Annotated activities:
- Mir292 acts causally upstream of or within negative regulation of apoptotic process [PMID 21573140]
- Mir292 acts causally upstream of or within regulation of gene expression [PMID 21573140]
- Mir292 acts causally upstream of or within cellular response to leukemia inhibitory factor [PMID 20439489]